1-Hydroxy-p-menth-8-en-2-one
KEGG compound C18019
Also called: 2-Hydroxy-2-methyl-5-(1-methylethenyl)cyclohexanone; 1-Hydroxymenth-8-en-2-one

## Properties
  Formula: C10H16O2
  Exact mass: 168.1150
  Mol weight: 168.23

## Reactions
  p-Menth-8-ene-1,2-diol + NAD+ <=> 1-Hydroxy-p-menth-8-en-2-one + NADH + H+ (R08919, EC 1.1.1.297)

## Classification
  Lipids > PR  Prenol lipids > PR01 Isoprenoids > PR0102 C10 isoprenoids (monoterpenes) > PR010209 Menthane monoterpenoids

## Cross-references
  PubChem: 96024239
  ChEBI: 50246
